Curated chemical-gene interactions, Comparative Toxicogenomics Database
Organism: Homo sapiens

The compound results in increased expression of mRNA:
- CNFN, EGR1, MIR1296, MIR548AC, RNA5SP455 (PMID 25377654)
- EZR (PMID 29893927)
- SCD (PMID 29155129)

The compound results in decreased expression of mRNA:
- FN1, IGKV1D-27, KIR3DL2, SNORA71D (PMID 25377654)

The compound results in increased expression of protein:
- CNFN (PMID 25377654)

The compound results in increased secretion of protein:
- IL1A (PMID 23999410)

The compound results in decreased activity of protein:
- KCNH2 (PMID 24052561)

Effects on cell and tissue processes:
- [the compound results in decreased cellular metabolic process] which results in increased adenylate kinase activity, in Caco-2 Cells, Extracellular Fluid (PMID 36028061)
- [the compound results in decreased cellular metabolic process] which results in increased adenylate kinase activity, in Hep G2 Cells, Extracellular Fluid (PMID 36028061)
- the compound results in increased apoptotic process, in A549 Cells (PMID 32578917)
- the compound results in increased cell death, in Mast Cells, Cell Line (PMID 25497110)
- the compound results in increased cell death, in Leukocytes, Mononuclear (PMID 38698414)
- the compound results in decreased cell population proliferation, in Cornea, Epithelial Cells, Cells, Cultured (PMID 25377654)
- the compound results in decreased cellular metabolic process, in Liver, Cell Line, Tumor (PMID 32253466)
- the compound results in decreased cellular metabolic process, in THP-1 Cells (PMID 32244040)
- the compound results in decreased cellular metabolic process, in Caco-2 Cells (PMID 36028061)
- the compound results in decreased cellular metabolic process, in Hep G2 Cells (PMID 36028061)
- the compound results in increased cytolysis, in HT29 Cells (PMID 34635930)
- the compound results in increased negative regulation of cell population proliferation, in Hep G2 Cells (PMID 30244016, 31102695)
- the compound results in increased negative regulation of cell population proliferation, in Intestine, Large, Cell Line, Tumor (PMID 31102695)
- the compound results in increased negative regulation of cell population proliferation, in Aorta, Muscle, Smooth, Vascular, Myocytes, Smooth Muscle, Cells, Cultured (PMID 31047983)
- the compound results in increased negative regulation of cell population proliferation, in Lymphoid Progenitor Cells, Cell Line, Tumor (PMID 34196753)
- the compound results in increased negative regulation of cell population proliferation, in Hepatocytes, Cell Line, Tumor (PMID 33554279)
- the compound results in increased negative regulation of cell population proliferation, in Caco-2 Cells (PMID 33554279)
- the compound results in increased positive regulation of cell death, in Esophagus, Cell Line, Tumor (PMID 27422292)
- the compound results in increased positive regulation of cell death, in Epithelium, Corneal, Cells, Cultured (PMID 29155129)
- the compound results in increased positive regulation of cell death, in Skin, Microvessels, Endothelial Cells, Cells, Cultured (PMID 26154255)
- the compound results in decreased regulation of lipid localization, in Epithelium, Corneal, Cells, Cultured (PMID 29155129)
- [the compound results in decreased regulation of lipid localization] which results in decreased abundance of Lipids, in Epithelium, Corneal, Cells, Cultured (PMID 29155129)
- [the compound results in decreased regulation of lipid localization] which results in decreased secretion of lauric acid, in Epithelium, Corneal, Cells, Cultured (PMID 29155129)
- [the compound results in decreased regulation of lipid localization] which results in decreased secretion of Myristic Acid, in Epithelium, Corneal, Cells, Cultured (PMID 29155129)
- [the compound results in decreased regulation of lipid localization] which results in increased secretion of Ceramides, in Epithelium, Corneal, Cells, Cultured (PMID 29155129)
- [the compound results in decreased regulation of lipid localization] which results in increased secretion of palmitoylsphingomyelin, in Epithelium, Corneal, Cells, Cultured (PMID 29155129)

Compound: Octoxynol (MeSH D017830)
